octan-2-ol + NAD(+) = 2-octanone + NADH + H(+)
Rhea reaction RHEA:88131

Left side:
- octan-2-ol: CHEBI:37869; formula C8H18O, charge 0
- NAD(+) [NAD(1−)]: CHEBI:57540; formula C21H26N7O14P2, charge -1; SMILES NC(=O)c1ccc[n+]([C@@H]2O[C@H](COP(=O)([O-])OP(=O)([O-])OC[C@H]3O[C@@H](n4cnc5c(N)ncnc54)[C@H](O)[C@@H]3O)[C@@H](O)[C@H]2O)c1
Right side:
- 2-octanone: CHEBI:87434; formula C8H16O, charge 0; SMILES CCCCCCC(C)=O
- NADH [NADH(2−)]: CHEBI:57945; formula C21H27N7O14P2, charge -2; SMILES NC(=O)C1=CN([C@@H]2O[C@H](COP(=O)([O-])OP(=O)([O-])OC[C@H]3O[C@@H](n4cnc5c(N)ncnc54)[C@H](O)[C@@H]3O)[C@@H](O)[C@H]2O)C=CC1
- H(+) [hydron]: CHEBI:15378; formula H, charge 1; SMILES [H+]
Status: approved, chemically balanced.
Specific form of: a secondary alcohol + NAD(+) = a ketone + NADH + H(+) (RHEA:10740)

Literature: PMID:3676282
